Type: synthetic organic

Targets:
1. AXL receptor tyrosine kinase [AXL] (inhibitor, inhibition; pIC50 9.0; human; PMID 19260711)
2. macrophage stimulating 1 receptor [MST1R] (inhibitor, inhibition; pIC50 8.7; human; PMID 19260711)
3. MER proto-oncogene, tyrosine kinase [MERTK] (inhibitor, inhibition; pIC50 7.8; human; PMID 19260711)
4. MET proto-oncogene, receptor tyrosine kinase [MET] (inhibitor, inhibition; pIC50 8.4; human; PMID 19260711)
5. TYRO3 protein tyrosine kinase [TYRO3] (inhibitor, inhibition; pIC50 8.4; human; PMID 19260711)

Ligand: BMS-777607